MNXR178088: Bacterial leader peptidase I

Reaction: a leader sequence = a peptide with a leader sequence
Not balanced or not checked.
EC numbers: 3.4.21.89 (signal peptidase I)

The same reaction in each source database:
- ModelSEED rxn27560 (Bacterial leader peptidase I; 3.4.21.89-RXN.d; Phage-procoat-leader peptidase; SPase I; Signal peptidase I): Peptides-with-Leader-Sequence = Leader-Sequences
